Relative abundance of respective enzymes involved in central carbon metabolic pathways in “Ca. B. sinica” based on proteomeic analysis
Glycogen metabolism of the anammox bacterium “Candidatus Brocadia sinica”. Satoshi Okabe, et al. ISME J. 2021 May;15(5):1287-1301. PMC8115630, F6

Protein expression level heatmaps of central carbon metabolic pathways (i.e., the Wood–Ljungdahl pathway, glycolysis pathway, and pentose phosphate pathway (reductive) tricarboxylic acid (TCA) cycle) in “Ca. B. sinica”, which was harvested in the growing, near-zero growth, and starved phase, respectively. The relative abundance of proteins represented as Protein Content Index (PCI, in mol%) values was portrayed by different colours in each pathway; the darker colour indicates the higher abundance and the lighter colour indicates the lower abundance. The names of enzymes, reactions, and corresponding PCI values are described in detail in the Supplementary information Tables –. n.d. not detected.

Possible Homo sapiens genes, matched automatically to the figure's text: PGD, TKT, PEPC, RPE, PC, G6PD, GAPDH, GPI, SDHB, SDHA, HLA-DRB1, IDH1
